Prevention & Longevity Map — coupled P1+MUS Boolean model (influence graph) (SBML model, repository mwolfien/plmap)

Qualitative (SBML-qual) representation of the Prevention & Longevity Map coupled P1+MUS Boolean model: nodes and SIGNED regulatory influences, with a canonical sign-consistent Boolean function (a node is active when an activator is active and no inhibitor is active; basal-driven nodes are active unless repressed). The EXACT executable dynamics use MaBoSS weighted transition rates and are in the accompanying MUS_P1_coupled.bnd / .cfg files. Evidence for each edge is PubMed-curated (see MUS_module_v3.json). Generated with libSBML 5.21.2.


Species
- Nutrients: initial 0; levels 0-1; fixed
- DR: initial 0; levels 0-1; fixed
- Inflammaging: initial 0; levels 0-1; fixed
- DNA_damage: initial 0; levels 0-1; fixed
- Rapamycin: initial 0; levels 0-1; fixed
- Metformin: initial 0; levels 0-1; fixed
- NMN_supp: initial 0; levels 0-1; fixed
- NR_supp: initial 0; levels 0-1; fixed
- Resveratrol: initial 0; levels 0-1; fixed
- Semaglutide: initial 0; levels 0-1; fixed
- Canagliflozin: initial 0; levels 0-1; fixed
- CD38i: initial 0; levels 0-1; fixed
- NNMT: initial 0; levels 0-1; fixed
- Exercise: initial 0; levels 0-1; fixed
- leucine: initial 0; levels 0-1; fixed
- FST: initial 0; levels 0-1; fixed
- hyperammonemia: initial 0; levels 0-1; fixed
- glucocorticoids: initial 0; levels 0-1; fixed
- LEP: initial 0; levels 0-1; fixed
- ADIPOQ: initial 0; levels 0-1; fixed
- FGL1: initial 0; levels 0-1; fixed
- Omega3_PUFA: initial 0; levels 0-1; fixed
- Insulin: initial 0; levels 0-1
- PPARA: initial 0; levels 0-1
- FGF21: initial 0; levels 0-1
- FGF21R: initial 0; levels 0-1
- IGF1: initial 0; levels 0-1
- INSR: initial 0; levels 0-1
- IGF1R: initial 0; levels 0-1
- IRS1: initial 0; levels 0-1
- PI3K: initial 0; levels 0-1
- mTORC2: initial 0; levels 0-1
- Akt: initial 0; levels 0-1
- FOXO3: initial 0; levels 0-1
- Complex_I: initial 0; levels 0-1
- LKB1: initial 0; levels 0-1
- AMPK: initial 0; levels 0-1
- TSC2: initial 0; levels 0-1
- RHEB: initial 0; levels 0-1
- mTOR: initial 0; levels 0-1
- S6K1: initial 0; levels 0-1
- EIF4EBP1: initial 0; levels 0-1
- Protein_synthesis: initial 0; levels 0-1
- TFEB: initial 0; levels 0-1
- ULK1: initial 0; levels 0-1
- Autophagy: initial 0; levels 0-1
- PGC1A: initial 0; levels 0-1
- Mito_biogenesis: initial 0; levels 0-1
- NAM: initial 0; levels 0-1
- NAMPT: initial 0; levels 0-1
- NMN: initial 0; levels 0-1
- NAD: initial 0; levels 0-1
- CD38: initial 0; levels 0-1
- PARP1: initial 0; levels 0-1
- SIRT1: initial 0; levels 0-1
- SIRT3: initial 0; levels 0-1
- SIRT6: initial 0; levels 0-1
- SOD2: initial 0; levels 0-1
- ROS: initial 0; levels 0-1
- p53: initial 0; levels 0-1
- NFkB: initial 0; levels 0-1
- GLP1R: initial 0; levels 0-1
- Body_weight: initial 0; levels 0-1
- GDF15: initial 0; levels 0-1
- Insulin_sensitivity: initial 0; levels 0-1
- Infection_susceptibility: initial 0; levels 0-1
- Impaired_wound_healing: initial 0; levels 0-1
- Cold_sensitivity: initial 0; levels 0-1
- Vaccine_response: initial 0; levels 0-1
- Testosterone: initial 0; levels 0-1
- VDR: initial 0; levels 0-1
- Vitamin_D: initial 0; levels 0-1
- Mito_dysfunction: initial 0; levels 0-1
- MSTN: initial 0; levels 0-1
- ACVR2: initial 0; levels 0-1
- smad2_3: initial 0; levels 0-1
- TRIM63: initial 0; levels 0-1
- UPS: initial 0; levels 0-1
- Proteolysis: initial 0; levels 0-1
- TNF: initial 0; levels 0-1
- IL6: initial 0; levels 0-1
- FNDC5: initial 0; levels 0-1
- METRNL: initial 0; levels 0-1
- IL10: initial 0; levels 0-1
- IL15: initial 0; levels 0-1
- DCN: initial 0; levels 0-1
- Insulin_resistance: initial 0; levels 0-1
- Anabolism: initial 0; levels 0-1
- Catabolism: initial 0; levels 0-1
- Sarcopenia: initial 0; levels 0-1
- Aging_nutrient_sensing: initial 0; levels 0-1
- Aging_mito: initial 0; levels 0-1
- Aging_NAD: initial 0; levels 0-1
- Aging_inflammation: initial 0; levels 0-1
- Aging_senescence_genomic: initial 0; levels 0-1
- Aging_proteostasis: initial 0; levels 0-1
- Aging_secretory: initial 0; levels 0-1
- Aging_index: initial 0; levels 0-1

Logical rules
- Insulin: level 1 if Nutrients >= 1 and not (DR >= 1); otherwise 0
   inputs: DR (inhibits), Nutrients (activates)
- PPARA: level 1 if DR >= 1; otherwise 0
   inputs: DR (activates)
- FGF21: level 1 if DR >= 1 or Mito_dysfunction >= 1 or PPARA >= 1; otherwise 0
   inputs: DR (activates), Mito_dysfunction (activates), PPARA (activates)
- FGF21R: level 1 if FGF21 >= 1; otherwise 0
   inputs: FGF21 (activates)
- IGF1: level 1 if (Nutrients >= 1 or Testosterone >= 1) and not (DR >= 1 or FGF21R >= 1); otherwise 0
   inputs: DR (inhibits), FGF21R (inhibits), Nutrients (activates), Testosterone (activates)
- INSR: level 1 if Insulin >= 1; otherwise 0
   inputs: Insulin (activates)
- IGF1R: level 1 if IGF1 >= 1; otherwise 0
   inputs: IGF1 (activates)
- IRS1: level 1 if (IGF1R >= 1 or INSR >= 1) and not (S6K1 >= 1); otherwise 0
   inputs: IGF1R (activates), INSR (activates), S6K1 (inhibits)
- PI3K: level 1 if IRS1 >= 1; otherwise 0
   inputs: IRS1 (activates)
- mTORC2: level 1 if PI3K >= 1 and not (Rapamycin >= 1); otherwise 0
   inputs: PI3K (activates), Rapamycin (inhibits)
- Akt: level 1 if (PI3K >= 1 or mTORC2 >= 1) and not (smad2_3 >= 1); otherwise 0
   inputs: PI3K (activates), mTORC2 (activates), smad2_3 (inhibits)
- FOXO3: level 1 if (SIRT1 >= 1 or AMPK >= 1) and not (Akt >= 1); otherwise 0
   inputs: AMPK (activates), Akt (inhibits), SIRT1 (activates)
- Complex_I: level 1 if not (Metformin >= 1 or Canagliflozin >= 1); otherwise 0
   inputs: Canagliflozin (inhibits), Metformin (inhibits)
- LKB1: level 1 if SIRT1 >= 1; otherwise 0
   inputs: SIRT1 (activates)
- AMPK: level 1 if (Resveratrol >= 1 or FGF21R >= 1 or DR >= 1 or Exercise >= 1 or ADIPOQ >= 1 or LKB1 >= 1) and not (leucine >= 1 or Complex_I >= 1); otherwise 0
   inputs: ADIPOQ (activates), Complex_I (inhibits), DR (activates), Exercise (activates), FGF21R (activates), LKB1 (activates), Resveratrol (activates), leucine (inhibits)
- TSC2: level 1 if AMPK >= 1 and not (Akt >= 1); otherwise 0
   inputs: AMPK (activates), Akt (inhibits)
- RHEB: level 1 if not (TSC2 >= 1); otherwise 0
   inputs: TSC2 (inhibits)
- mTOR: level 1 if (leucine >= 1 or Nutrients >= 1 or RHEB >= 1) and not (DR >= 1 or Rapamycin >= 1 or AMPK >= 1); otherwise 0
   inputs: AMPK (inhibits), DR (inhibits), Nutrients (activates), RHEB (activates), Rapamycin (inhibits), leucine (activates)
- S6K1: level 1 if mTOR >= 1; otherwise 0
   inputs: mTOR (activates)
- EIF4EBP1: level 1 if not (mTOR >= 1); otherwise 0
   inputs: mTOR (inhibits)
- Protein_synthesis: level 1 if (leucine >= 1 or VDR >= 1 or S6K1 >= 1 or FNDC5 >= 1) and not (EIF4EBP1 >= 1); otherwise 0
   inputs: EIF4EBP1 (inhibits), FNDC5 (activates), S6K1 (activates), VDR (activates), leucine (activates)
- TFEB: level 1 if not (mTOR >= 1); otherwise 0
   inputs: mTOR (inhibits)
- ULK1: level 1 if AMPK >= 1 and not (mTOR >= 1); otherwise 0
   inputs: AMPK (activates), mTOR (inhibits)
- Autophagy: level 1 if FOXO3 >= 1 or DR >= 1 or TFEB >= 1 or ULK1 >= 1; otherwise 0
   inputs: DR (activates), FOXO3 (activates), TFEB (activates), ULK1 (activates)
- PGC1A: level 1 if (SIRT1 >= 1 or Exercise >= 1 or AMPK >= 1 or FGF21R >= 1) and not (smad2_3 >= 1); otherwise 0
   inputs: AMPK (activates), Exercise (activates), FGF21R (activates), SIRT1 (activates), smad2_3 (inhibits)
- Mito_biogenesis: level 1 if PGC1A >= 1; otherwise 0
   inputs: PGC1A (activates)
- NAM: level 1 if not (NNMT >= 1); otherwise 0
   inputs: NNMT (inhibits)
- NAMPT: level 1 if AMPK >= 1; otherwise 0
   inputs: AMPK (activates)
- NMN: level 1 if (NAMPT >= 1 or NAM >= 1 or NR_supp >= 1 or NMN_supp >= 1) and not (CD38 >= 1); otherwise 0
   inputs: CD38 (inhibits), NAM (activates), NAMPT (activates), NMN_supp (activates), NR_supp (activates)
- NAD: level 1 if (NR_supp >= 1 or NMN >= 1) and not (CD38 >= 1 or PARP1 >= 1); otherwise 0
   inputs: CD38 (inhibits), NMN (activates), NR_supp (activates), PARP1 (inhibits)
- CD38: level 1 if Inflammaging >= 1 and not (CD38i >= 1); otherwise 0
   inputs: CD38i (inhibits), Inflammaging (activates)
- PARP1: level 1 if SIRT6 >= 1 or DNA_damage >= 1; otherwise 0
   inputs: DNA_damage (activates), SIRT6 (activates)
- SIRT1: level 1 if (AMPK >= 1 or Resveratrol >= 1 or FGF21R >= 1 or DR >= 1 or NAD >= 1) and not (PARP1 >= 1); otherwise 0
   inputs: AMPK (activates), DR (activates), FGF21R (activates), NAD (activates), PARP1 (inhibits), Resveratrol (activates)
- SIRT3: level 1 if NAD >= 1; otherwise 0
   inputs: NAD (activates)
- SIRT6: level 1 if NAD >= 1; otherwise 0
   inputs: NAD (activates)
- SOD2: level 1 if SIRT3 >= 1; otherwise 0
   inputs: SIRT3 (activates)
- ROS: level 1 if TNF >= 1 and not (SOD2 >= 1); otherwise 0
   inputs: SOD2 (inhibits), TNF (activates)
- p53: level 1 if DNA_damage >= 1 and not (SIRT1 >= 1); otherwise 0
   inputs: DNA_damage (activates), SIRT1 (inhibits)
- NFkB: level 1 if (hyperammonemia >= 1 or TNF >= 1 or Inflammaging >= 1) and not (SIRT1 >= 1 or SIRT6 >= 1); otherwise 0
   inputs: Inflammaging (activates), SIRT1 (inhibits), SIRT6 (inhibits), TNF (activates), hyperammonemia (activates)
- GLP1R: level 1 if Semaglutide >= 1; otherwise 0
   inputs: Semaglutide (activates)
- Body_weight: level 1 if Nutrients >= 1 and not (DR >= 1 or GLP1R >= 1); otherwise 0
   inputs: DR (inhibits), GLP1R (inhibits), Nutrients (activates)
- GDF15: level 1 if Metformin >= 1; otherwise 0
   inputs: Metformin (activates)
- Insulin_sensitivity: level 1 if (mTORC2 >= 1 or FGF21R >= 1 or DR >= 1 or Metformin >= 1 or NMN_supp >= 1) and not (Insulin_resistance >= 1 or S6K1 >= 1); otherwise 0
   inputs: DR (activates), FGF21R (activates), Insulin_resistance (inhibits), Metformin (activates), NMN_supp (activates), S6K1 (inhibits), mTORC2 (activates)
- Infection_susceptibility: level 1 if DR >= 1; otherwise 0
   inputs: DR (activates)
- Impaired_wound_healing: level 1 if DR >= 1 or Rapamycin >= 1; otherwise 0
   inputs: DR (activates), Rapamycin (activates)
- Cold_sensitivity: level 1 if DR >= 1 or FGF21R >= 1; otherwise 0
   inputs: DR (activates), FGF21R (activates)
- Vaccine_response: level 1 if Rapamycin >= 1; otherwise 0
   inputs: Rapamycin (activates)
- Testosterone: level 1 if Exercise >= 1; otherwise 0
   inputs: Exercise (activates)
- VDR: level 1 if Vitamin_D >= 1; otherwise 0
   inputs: Vitamin_D (activates)
- Vitamin_D: otherwise 1
- Mito_dysfunction: level 1 if (ROS >= 1 or hyperammonemia >= 1) and not (PGC1A >= 1); otherwise 0
   inputs: PGC1A (inhibits), ROS (activates), hyperammonemia (activates)
- MSTN: level 1 if NFkB >= 1 and not (Testosterone >= 1 or FST >= 1 or DCN >= 1); otherwise 0
   inputs: DCN (inhibits), FST (inhibits), NFkB (activates), Testosterone (inhibits)
- ACVR2: level 1 if MSTN >= 1; otherwise 0
   inputs: MSTN (activates)
- smad2_3: level 1 if ACVR2 >= 1; otherwise 0
   inputs: ACVR2 (activates)
- TRIM63: level 1 if FOXO3 >= 1 or NFkB >= 1; otherwise 0
   inputs: FOXO3 (activates), NFkB (activates)
- UPS: level 1 if (smad2_3 >= 1 or NFkB >= 1 or glucocorticoids >= 1 or TRIM63 >= 1) and not (IL15 >= 1); otherwise 0
   inputs: IL15 (inhibits), NFkB (activates), TRIM63 (activates), glucocorticoids (activates), smad2_3 (activates)
- Proteolysis: level 1 if (FOXO3 >= 1 or UPS >= 1 or Autophagy >= 1) and not (FNDC5 >= 1); otherwise 0
   inputs: Autophagy (activates), FNDC5 (inhibits), FOXO3 (activates), UPS (activates)
- TNF: level 1 if Inflammaging >= 1 or LEP >= 1; otherwise 0
   inputs: Inflammaging (activates), LEP (activates)
- IL6: level 1 if (Inflammaging >= 1 or LEP >= 1) and not (Omega3_PUFA >= 1); otherwise 0
   inputs: Inflammaging (activates), LEP (activates), Omega3_PUFA (inhibits)
- FNDC5: level 1 if Exercise >= 1; otherwise 0
   inputs: Exercise (activates)
- METRNL: level 1 if Exercise >= 1; otherwise 0
   inputs: Exercise (activates)
- IL10: level 1 if METRNL >= 1; otherwise 0
   inputs: METRNL (activates)
- IL15: level 1 if Exercise >= 1; otherwise 0
   inputs: Exercise (activates)
- DCN: level 1 if Exercise >= 1; otherwise 0
   inputs: Exercise (activates)
- Insulin_resistance: level 1 if (NFkB >= 1 or TNF >= 1 or FGL1 >= 1) and not (ADIPOQ >= 1 or Insulin_sensitivity >= 1); otherwise 0
   inputs: ADIPOQ (inhibits), FGL1 (activates), Insulin_sensitivity (inhibits), NFkB (activates), TNF (activates)
- Anabolism: level 1 if Protein_synthesis >= 1 and not (Proteolysis >= 1); otherwise 0
   inputs: Protein_synthesis (activates), Proteolysis (inhibits)
- Catabolism: level 1 if (MSTN >= 1 or Proteolysis >= 1 or Mito_dysfunction >= 1) and not (Anabolism >= 1); otherwise 0
   inputs: Anabolism (inhibits), MSTN (activates), Mito_dysfunction (activates), Proteolysis (activates)
- Sarcopenia: level 1 if Catabolism >= 1 and not (Anabolism >= 1); otherwise 0
   inputs: Anabolism (inhibits), Catabolism (activates)
- Aging_nutrient_sensing: level 1 if (Insulin_resistance >= 1 or IGF1 >= 1 or mTOR >= 1) and not (AMPK >= 1); otherwise 0
   inputs: AMPK (inhibits), IGF1 (activates), Insulin_resistance (activates), mTOR (activates)
- Aging_mito: level 1 if (ROS >= 1 or Mito_dysfunction >= 1) and not (Mito_biogenesis >= 1); otherwise 0
   inputs: Mito_biogenesis (inhibits), Mito_dysfunction (activates), ROS (activates)
- Aging_NAD: level 1 if CD38 >= 1 and not (NAD >= 1); otherwise 0
   inputs: CD38 (activates), NAD (inhibits)
- Aging_inflammation: level 1 if NFkB >= 1 or TNF >= 1 or IL6 >= 1; otherwise 0
   inputs: IL6 (activates), NFkB (activates), TNF (activates)
- Aging_senescence_genomic: level 1 if p53 >= 1 or PARP1 >= 1 or DNA_damage >= 1; otherwise 0
   inputs: DNA_damage (activates), PARP1 (activates), p53 (activates)
- Aging_proteostasis: level 1 if Proteolysis >= 1 and not (Protein_synthesis >= 1 or Autophagy >= 1); otherwise 0
   inputs: Autophagy (inhibits), Protein_synthesis (inhibits), Proteolysis (activates)
- Aging_secretory: level 1 if GDF15 >= 1 or MSTN >= 1; otherwise 0
   inputs: GDF15 (activates), MSTN (activates)
- Aging_index: level 1 if Aging_inflammation >= 1 or Aging_NAD >= 1 or Aging_mito >= 1 or Aging_nutrient_sensing >= 1 or Aging_senescence_genomic >= 1 or Aging_proteostasis >= 1 or Aging_secretory >= 1; otherwise 0
   inputs: Aging_NAD (activates), Aging_inflammation (activates), Aging_mito (activates), Aging_nutrient_sensing (activates), Aging_proteostasis (activates), Aging_secretory (activates), Aging_senescence_genomic (activates)